steroid 15beta-monooxygenase
Rhea reaction RHEA:27337

Enzyme classification: EC 1.14.15.8, steroid 15beta-monooxygenase
Equation: reduced 2[4Fe-4S]-[ferredoxin] + progesterone + O2 + 2 H(+) = 15beta-hydroxyprogesterone + oxidized 2[4Fe-4S]-[ferredoxin] + H2O
Participants:
- reduced 2[4Fe-4S]-[ferredoxin]: GENERIC:10002; reactive part [4Fe-4S](1+) cluster (CHEBI:33723, position 1); reactive part [4Fe-4S](1+) cluster (CHEBI:33723, position 2)
- progesterone: CHEBI:17026; formula C21H30O2, charge 0; SMILES CC(=O)[C@H]1CC[C@H]2[C@@H]3CCC4=CC(=O)CC[C@]4(C)[C@H]3CC[C@]12C
- O2 [dioxygen]: CHEBI:15379; formula O2, charge 0; SMILES O=O
- 2 x H(+) [hydron]: CHEBI:15378; formula H, charge 1; SMILES [H+]
- 15beta-hydroxyprogesterone [15β-hydroxyprogesterone]: CHEBI:59418; formula C21H30O3, charge 0; SMILES CC(=O)[C@H]1C[C@@H](O)[C@H]2[C@@H]3CCC4=CC(=O)CC[C@]4(C)[C@H]3CC[C@@]21C
- oxidized 2[4Fe-4S]-[ferredoxin]: GENERIC:10004; reactive part [4Fe-4S](2+) cluster (CHEBI:33722, position 1); reactive part [4Fe-4S](2+) cluster (CHEBI:33722, position 2)
- H2O [water]: CHEBI:15377; formula H2O, charge 0; SMILES O
Reaction SMILES (left to right): [SH]12[Fe]3[SH]4[Fe]1[SH]1[Fe]2[SH]3[Fe+]41.[SH]12[Fe]3[SH]4[Fe]1[SH]1[Fe]2[SH]3[Fe+]41.[H][C@@]12CCC3=CC(=O)CC[C@]3(C)[C@@]1([H])CC[C@]1(C)[C@@H](C(C)=O)CC[C@@]21[H].O=O.[H+].[H+]>>[H][C@]12CC[C@]3(C)[C@@H](C(C)=O)C[C@@H](O)[C@@]3([H])[C@]1([H])CCC1=CC(=O)CC[C@@]12C.[SH]12[Fe]3[SH]4[Fe]1[SH]1[Fe+]2[SH]3[Fe+]41.[SH]12[Fe]3[SH]4[Fe]1[SH]1[Fe+]2[SH]3[Fe+]41.[H]O[H]
Status: approved, chemically balanced.
Cross-references: MetaCyc RXN-11240; KEGG R09587

Enzymes curated in Swiss-Prot (1 proteins, 1 organisms):
- Priestia megaterium (Bacillus megaterium): cyp106A2, Cytochrome P450(MEG) (Q06069; experimental; PMID:15178459, PMID:18481342)

Literature: PMID:109432, PMID:15178459
